Pathway figure: Neuregulin-ErbB4 signaling pathway
Paper: Neuregulin-ErbB4 signaling in the developing lung alveolus: a brief review. Najla Fiaturi, et al. J Cell Commun Signal. 2014 Jun;8(2):105-111. PMC4063996, Fig. 3
Text mining of the figure suggests these Homo sapiens genes: YWHAQ, NRG2, NRG4, NRG3, TYR, YY1AP1, ADAM17, NRG1

Caption: Neuregulin-ErbB4 signaling pathway. When NRG binds to ErbB4, two successive enzymatic cleavages occur. First TACE cleaves ErbB4 at the cell surfact (1), releasing the ectodomain. The second cleavage is carried out by gamma secretase (2) and releases the intracellular domain peptide called 4ICD. Next 4ICD binds to chaperone proteins (3) such as the YAP/14-3-3 complex that escort 4ICD into the nucleus where it binds to DNA (4) and regulates gene expression (5)
